WARS1 (tryptophanyl-tRNA synthetase)
Signalling relations curated in SPIKE. Organism: Homo sapiens.

- Interacts with: CDK2AP2 (IP) [PMID 16169070]; MDH2 (IP) [PMID 16169070]